Paracrine effects of the ASC secretome and involved pathways
Harnessing the secretome of adipose-derived stem cells in the treatment of ischemic heart diseases. Xiaoting Li, et al. Stem Cell Res Ther. 2019;10:196. PMC6598280, F2

Paracrine effects of the ASC secretome and involved pathways. ASCs secrete IGF-1, SOD-3, miRNA-301a, and exosomes for improving the effect of anti-apoptosis or pro-survival through regulating cell cycle, N-Cadherin/ERK/Nrf2, ASK-1 and NFγB/p38/JNK, Wnt/β-Catenin, cyclin D1, Bcl-2 and Bax, respectively. ASC-derived microvesicles perform the pro-angiogenesis effect via delivery of miRNA-126 and miRNA-31 through ERK1/2/MAPK and FIH-1 pathways, respectively. The conditioned medium of ASCs exerts the anti-inflammation effect through IFN-γ/IDO and PGE2/EP2/4 signaling pathways, which also can recruit circulating EPCs through CXCL12/SDF-1α pathway. The anti-cardiac remodeling effect is mediated by exosomes through MAPK/PI3K pathway and HGF released from ASCs

Possible Homo sapiens genes, matched automatically to the figure's text: IL2, CRP, PDGFD, IGF1
Possible Mus musculus genes, matched automatically to the figure's text: Il2, Crp, Pdgfd
